1-(5-Isoquinolinesulfonyl)-2-Methylpiperazine
Sus scrofa, Comparative Toxicogenomics Database, MeSH D019307

Interactions in context:
- 1-(5-Isoquinolinesulfonyl)-2-Methylpiperazine inhibits the reaction [Cadmium Chloride results in increased expression of FOS mRNA] (PMID 7564105)
